# 4-Methylaminobutanal <=> 1-Methylpyrrolinium + H2O
KEGG reaction R05335

## Equation
4-Methylaminobutanal <=> 1-Methylpyrrolinium + H2O

## Compounds
- H2O (C00001, H2O)
- 1-Methylpyrrolinium (C06178, C5H10N)
- 4-Methylaminobutanal (C10974, C5H11NO)

## Substrate-product pairs
- 1-Methylpyrrolinium / 4-Methylaminobutanal (RC01332)

## Comment
- see R04027
- see 1.4.3.10
